# Dexchlorpheniramine maleate
KEGG compound C07783
Also called: d-Chlorpheniramine maleate

Properties
- Formula: C16H19ClN2. C4H4O4
- Exact mass: 390.1346
- Mol weight: 390.86

Comment
- Same as: D00668

Cross-references
- CAS: 2438-32-6
- PubChem: 9985
- ChEBI: 4465
